# Tetracosanoic acid
Organism: Mus musculus

Receptors in cell-cell communication lists:
1. Slc27a2 (Long-chain fatty acid transport protein 2): listed by MEBOCOST; metabolite transporter